Regulon: BES1 regulon
Species: Arabidopsis thaliana
Database: AGRIS AtRegNet
Regulator gene: AT1G19350, Brassinosteroid signaling positive regulator (BZR1) family protein

Activated targets (9):
- CESA1 (AT4G32410), cellulose synthase 1: direct, Xie et al. 2011, PMID 3170551
- CESA10 (AT2G25540), cellulose synthase A catalytic subunit 3 UDP-forming-like protein: direct, Xie et al. 2011, PMID 3170551
- CESA2 (AT4G39350), cellulose synthase A2: direct, Xie et al. 2011, PMID 3170551
- CEV1 (AT5G05170), Cellulose synthase family protein: direct, Xie et al. 2011, PMID 3170551
- CESA4 (AT5G44030), cellulose synthase A4: direct, Xie et al. 2011, PMID 3170551
- CESA5 (AT5G09870), cellulose synthase 5: direct, Xie et al. 2011, PMID 3170551
- CESA6 (AT5G64740), cellulose synthase 6: direct, Xie et al. 2011, PMID 3170551
- IRX1 (AT4G18780), cellulose synthase family protein: direct, Xie et al. 2011, PMID 3170551
- CESA9 (AT2G21770), cellulose synthase A9: direct, Xie et al. 2011, PMID 3170551
